YM8520.14C (Phosphatidic acid phosphohydrolase 1, P32567), Saccharomyces cerevisiae S288c
============================================================

Lipid metabolism enzyme curated in SwissLipids (SLP:000000045). Curated reactions: 1.

1. 1,2-diacyl-sn-glycero-3-phosphate + H2O => phosphate + 1,2-diacyl-sn-glycerol (RHEA:27430)